Pathway figure: Modes of Dysregulation of the Proto-Oncogene T-Cell Leukemia/Lymphoma 1A
Paper: The Modes of Dysregulation of the Proto-Oncogene T-Cell Leukemia/Lymphoma 1A. Johanna Stachelscheid, et al. Cancers (Basel). 2021 Nov;13(21):5455. PMC8582492, F1
Possible Homo sapiens genes, matched automatically to the figure's text: TCL1A, JUN, FOS, PTPRO, PNPT1, ATM, BCR, LYN, SYK, ZAP70, DNMT3A

Caption: TCL1A functions as a pleiotropic adapter molecule in stemness and survival signaling. Note that “roles” and “modes of actions” at various levels (e.g., cell function, impacted pathway, concise molecular interaction) are highlighted and are in part artificially separated (i.e., E part of C and D): (A) in murine blastomeres, Tcl1a is important in early proliferation, as Tcl1a−/− mice show a block of blastomere development at the 8-cell stage []; (B) Tcl1a regulated hair growth, as shown by hair loss in Tcl1a−/− mice. Tcl1a is expressed in the bulge cells (stem cell niche) and in the secondary hair germ/transit-amplifying (TA) cells (proliferative structure) during the catagen–telogen (resting phase) transition and early anagen stage (regeneration phase). In Tcl1a−/− mice, the bulge cells show reduced expression of the stem cell marker CD34. Furthermore, a Tcl1a knockout led to reduced proliferation of TA cells, needed for new hair formation []; (C) upregulation of Tcl1a leads to metabolic shifts toward aerobic glycolysis via activation of Akt and repression of Pnpt1, thereby contributing to pluripotency of induced pluripotent stem cells (iPSCs) []; (D) in cells of chronic lymphocytic leukemia (CLL) and T-cell prolymphocytic leukemia (T-PLL), TCL1A increases the responsiveness to B-cell receptor (BCR) and T-cell receptor (TCR) stimulation, respectively, by a kinase activating effect [,,]; (E) interaction of the TCL1A homodimer with AKT molecules leads to augmented trans-phosphorylation and catalytic activity of the oncogenic Ser/Thr kinase AKT, resulting in increased survival signaling []; (F) the interaction of TCL1A with AP-1 components—namely, JUN, JUNB, and FOS, leads to impaired AP-1 signaling and thereby sustained anti-apoptotic signals []; (G) TCL1A interacts with IκB and mediates its phosphorylation via ATM, leading to its subsequent ubiquitination-dependent degradation. Inhibition of this negative regulator IκB causes increased NF-κB signaling, which is additionally strengthened by the TCL1A-p300 interaction []; (H) physical interaction of TCL1A with DNMT3A reduces the methyltransferase activity of DNMT3A, which leads to a higher number of hypomethylated genomic regions [], which is implicated in the pathogenesis of CLL []. This figure was created using BioRender.com (accessed on 22 October 2021).
